Pathway: protoheme biosynthesis
Organism: Shewanella denitrificans (strain OS217 / ATCC BAA-1090 / DSM 15013)

Class: Porphyrin-containing compound metabolism

Sub-pathway: protoheme from protoporphyrin-IX
Step 1 of 1: Ferrochelatase, gene hemH (Sden_2678), UniProt Q12KR9, EC 4.98.1.1
  heme b + 2 H(+) = protoporphyrin IX + Fe(2+) [RHEA:22584]
  Location: Cytoplasm
  Evidence for the pathway: by sequence model
